EC 2.3.1.275: acyl phosphate:glycerol-3-phosphate acyltransferase (BRENDA)
Synonyms: acyl-phosphate dependent G3P acyltransferase, BaPlsY1, G3P acyltransferase, glycerol-3-phosphate acyltransferase, GPAT, LPA synthase, lysophosphatidic acid synthase, PlsY, PlsY1, SpPlsY, SpPlsY protein, YneS
MetaCyc pathways: CDP-diacylglycerol biosynthesis III

Hara, Y.; Seki, M.; Matsuoka, S.; Hara, H.; Yamashita, A.; Matsumoto, K. Involvement of PlsX and the acyl-phosphate dependent sn-glycerol-3-phosphate acyltransferase PlsY in the initial stage of glycerolipid synthesis in Bacillus subtilis (2008), Genes Genet. Syst., 83, 433-442.
Organisms: Bacillus subtilis
Natural substrates and products: two-hybrid examinations show that PlsY is associated with PlsX protein which produces acyl-phosphate
Substrates and products: palmitoleoyl phosphate + glycerol-3-phosphate -> 1-palmitoleoyl-2-lyso-sn-glycerol 3-phosphate + phosphate
Function: malfunction (in Bacillus subtilis growth arrests after repression of either plsY or plsX are overcome by expression of Escherichia coli plsB, encoding an acyl-acylcarrier protein-dependent GPAT); malfunction (membrane fractions from Bacillus subtilis cells catalyze palmitoylphosphate-dependent acylation of [14C]-labeled glycerol-3-phosphate to synthesize [14C]-labeled lysophosphatidic acid, whereas those cells with deleted plsY do not); malfunction (simultaneous expression of plsY and plsX (gene product which produces acyl-phosphate as an acyl-donor) suppresses the glycerol requirement of a strict glycerol auxotrophic derivative of the Escherichia coli plsB26 mutant, although either one alone does not)
Subunits: multimer (it is suggested that PlsY exists as a multimer to achieve an effecient lysophosphatidic acid in Bacillus subtilis)
pH optimum: 8.8 (assay at)
Temperature optimum: 30 °C (assay at)
Names used: glycerol-3-phosphate acyltransferase; GPAT; PlsY (uses PslX produced acyl-phosphate as acyl-residue donor)

Cherian, P.T.; Yao, J.; Leonardi, R.; Maddox, M.M.; Luna, V.A.; Rock, C.O.; Lee, R.E. Acyl-sulfamates target the essential glycerol-phosphate acyltransferase (PlsY) in Gram-positive bacteria (2012), Bioorg. Med. Chem., 20, 4985-4994.
Organisms: Bacillus anthracis, Staphylococcus aureus
Inhibitors (-): 4-methoxyphenyl palmitoylsulfamate (good antimicrobial activity against both Staphylococcus aureus and Bacillus anthracis) [Bacillus anthracis, Staphylococcus aureus]; 4-methoxyphenyl undec-10-enoylsulfamate (broad antimicrobial profile with good activity against multiple species of Gram-positive bacteria) [Bacillus anthracis, Staphylococcus aureus]; data suggest that acylsulfamate inhibitors may have off-target effects on bacterial membrane function [Bacillus anthracis]; phenyl (8-phenyloctanoyl)sulfamate (good antimicrobial activity against both Staphylococcus aureus and Bacillus anthracis. Compound causes an abrupt cessation of cell growth and inhibits inhibits protein, DNA and RNA synthesis in Bacillus anthracis Sterne) [Bacillus anthracis]; phenyl (8-phenyloctanoyl)sulfamate (good antimicrobial activity against both Staphylococcus aureus and Bacillus anthracis. Staphylococcus aureus cell growth does not immediately cease following addition, but slows down over approximately 2 h before stopping completely. Compound causes a concentration dependent decrease in acetate incorporation into fatty acids and membrane phospholipids) [Staphylococcus aureus]
IC50: 0.008 mM for 4-methoxyphenyl palmitoylsulfamate (pH 7.4, 37°C) [Staphylococcus aureus]; 0.025 mM for phenyl (8-phenyloctanoyl)sulfamate (pH 7.4, 37°C) [Staphylococcus aureus]; 0.027 mM for 4-methoxyphenyl undec-10-enoylsulfamate (pH 7.4, 37°C) [Staphylococcus aureus]
Names used: PlsY [Staphylococcus aureus]; PlsY1 [Bacillus anthracis]

Yoshimura, M.; Oshima, T.; Ogasawara, N. Involvement of the YneS/YgiH and PlsX proteins in phospholipid biosynthesis in both Bacillus subtilis and Escherichia coli (2007), BMC Microbiol., 7, 69 .
Organisms: Bacillus subtilis, Bacillus subtilis 168
Protein: plsY (Q45064) [Bacillus subtilis, Bacillus subtilis 168]
Function: metabolism (the enzyme is involved in phospholipid biosynthesis) [Bacillus subtilis]
Cloning: expression in Escherichia coli [Bacillus subtilis]
Names used: YneS [Bacillus subtilis]

Grimes, K.; Lu, Y.; Zhang, Y.; Luna, V.; Hurdle, J.; Carson, E.; Qi, J.; Kudrimoti, S.; Rock, C.; Lee, R. Novel acyl phosphate mimics that target PlsY, an essential acyltransferase in gram-positive bacteria (2008), ChemMedChem, 3, 1936-1945 .
Organisms: Bacillus anthracis, Bacillus anthracis Sterne 34F2, Streptococcus pneumoniae, Streptococcus pneumoniae DAW30
Protein: plsY1 (Q81QF8) [Bacillus anthracis, Bacillus anthracis Sterne 34F2]
Inhibitors (-): ((Z)-octadec-9-enylcarbamoyl)methylphosphonic acid (0.2 mM, 62% inhibition, pH 7.4, 37°C) [Bacillus anthracis]; ((Z)-octadec-9-enylcarbamoyl)methylphosphonic acid (0.2 mM, 49% inhibition, pH 7.4, 37°C) [Streptococcus pneumoniae]; (heptylcarbamoyl)methylphosphonic acid (0.2 mM, 98% inhibition, pH 7.4, 37°C) [Bacillus anthracis]; (N-dodecyl-N-methylcarbamoyl)methylphosphonic acid (0.2 mM,23 % inhibition, pH 7.4, 37°C) [Bacillus anthracis]; (N-dodecyl-N-methylcarbamoyl)methylphosphonic acid (0.2 mM, 64% inhibition, pH 7.4, 37°C) [Streptococcus pneumoniae]; (Z)-1,1-difluoro-2-oxononadec-10-enylphosphonic acid (0.2 mM, 68% inhibition, pH 7.4, 37°C) [Bacillus anthracis]; (Z)-1,1-difluoro-2-oxononadec-10-enylphosphonic acid (0.2 mM, 100% inhibition, pH 7.4, 37°C) [Streptococcus pneumoniae]; (Z)-1-oxooctadec-11-enylphosphoramidic acid (0.2 mM, 93% inhibition, pH 7.4, 37°C) [Streptococcus pneumoniae]; (Z)-2-oxononadec-12-enylphosphonic acid (0.2 mM, 40% inhibition, pH 7.4, 37°C) [Bacillus anthracis]; (Z)-2-oxononadec-12-enylphosphonic acid (0.2 mM, 98% inhibition, pH 7.4, 37°C) [Streptococcus pneumoniae]; 1,1-difluoro-2-oxododec-11-enylphosphonic acid (0.2 mM, 29% inhibition, pH 7.4, 37°C) [Bacillus anthracis]; 1,1-difluoro-2-oxododec-11-enylphosphonic acid (0.2 mM, 14% inhibition, pH 7.4, 37°C) [Streptococcus pneumoniae]; 1,1-difluoro-2-oxoheptadecylphosphonic acid (0.2 mM, 91% inhibition, pH 7.4, 37°C) [Bacillus anthracis]; 1,1-difluoro-2-oxoheptadecylphosphonic acid (0.2 mM, 99% inhibition, pH 7.4, 37°C) [Streptococcus pneumoniae]; 1,1-difluoro-2-oxotridecylphosphonic acid (0.2 mM, 100% inhibition, pH 7.4, 37°C) [Bacillus anthracis]; 1,1-difluoro-2-oxotridecylphosphonic acid (0.2 mM, 48% inhibition, pH 7.4, 37°C) [Streptococcus pneumoniae]; 1-oxo-11-phenoxyundecylphosphoramidic acid (0.2 mM, 47% inhibition, pH 7.4, 37°C) [Streptococcus pneumoniae]; 1-oxododecylphosphoramidic acid (0.2 mM, 30% inhibition, pH 7.4, 37°C) [Streptococcus pneumoniae]; 1-oxohexadecylphosphoramidic acid (0.2 mM, 75% inhibition, pH 7.4, 37°C) [Streptococcus pneumoniae]; 2-oxo-12-phenoxydodecylphosphonic acid (0.2 mM, 55% inhibition, pH 7.4, 37°C) [Bacillus anthracis]; 2-oxo-12-phenoxydodecylphosphonic acid (0.2 mM, 48% inhibition, pH 7.4, 37°C) [Streptococcus pneumoniae]; 2-oxo-6-phenylhexylphosphonic acid (0.2 mM, 6% inhibition, pH 7.4, 37°C) [Streptococcus pneumoniae]; 2-oxoheptadecylphosphonic acid (0.2 mM, 67% inhibition, pH 7.4, 37°C) [Bacillus anthracis]; 2-oxoheptadecylphosphonic acid (0.2 mM, 28% inhibition, pH 7.4, 37°C) [Streptococcus pneumoniae]; 2-oxopentylphosphonic acid (0.2 mM, 18% inhibition, pH 7.4, 37°C) [Streptococcus pneumoniae]; 2-oxotridecylphosphonic acid (0.2 mM, 28% inhibition, pH 7.4, 37°C) [Bacillus anthracis]; 2-oxotridecylphosphonic acid (0.2 mM, 38% inhibition, pH 7.4, 37°C) [Streptococcus pneumoniae]; 4-methoxyphenyl 5-phenylpentanoylsulfamate (0.2 mM, 13% inhibition, pH 7.4, 37°C) [Bacillus anthracis]; 4-methoxyphenyl 5-phenylpentanoylsulfamate (0.2 mM, 12% inhibition, pH 7.4, 37°C) [Streptococcus pneumoniae]; 4-methoxyphenyl palmitoylsulfamate (0.2 mM, 100% inhibition, pH 7.4, 37°C) [Bacillus anthracis, Streptococcus pneumoniae]; 5-cyclohexyl-1-oxopentylphosphoramidic acid (0.2 mM, 18% inhibition, pH 7.4, 37°C) [Streptococcus pneumoniae]; 6-cyclohexyl-2-oxohexylphosphonic acid (0.2 mM, 9% inhibition, pH 7.4, 37°C) [Streptococcus pneumoniae]; butyl palmitoylsulfamate (0.2 mM, 99% inhibition, pH 7.4, 37°C) [Bacillus anthracis]; butyl palmitoylsulfamate (0.2 mM, 100% inhibition, pH 7.4, 37°C) [Streptococcus pneumoniae]; ethyl palmitoylsulfamate (0.2 mM, 99% inhibition, pH 7.4, 37°C) [Bacillus anthracis]; ethyl palmitoylsulfamate (0.2 mM, 98% inhibition, pH 7.4, 37°C) [Streptococcus pneumoniae]
IC50: 0.011 mM for (Z)-1-oxooctadec-11-enylphosphoramidic acid (pH 7.4, 37°C) [Streptococcus pneumoniae]; 0.02 mM for (Z)-1,1-difluoro-2-oxononadec-10-enylphosphonic acid (pH 7.4, 37°C) [Streptococcus pneumoniae]; 0.025 mM for 1,1-difluoro-2-oxotridecylphosphonic acid (pH 7.4, 37°C) [Bacillus anthracis]; 0.035 mM for 4-methoxyphenyl palmitoylsulfamate (pH 7.4, 37°C) [Bacillus anthracis]; 0.039 mM for 1,1-difluoro-2-oxoheptadecylphosphonic acid (pH 7.4, 37°C) [Streptococcus pneumoniae]; 0.048 mM for (Z)-2-oxononadec-12-enylphosphonic acid (pH 7.4, 37°C) [Streptococcus pneumoniae]; 0.05 mM for 1,1-difluoro-2-oxoheptadecylphosphonic acid (pH 7.4, 37°C) [Bacillus anthracis]; 0.05 mM for butyl palmitoylsulfamate (pH 7.4, 37°C) [Bacillus anthracis]; 0.06 mM for 4-methoxyphenyl palmitoylsulfamate (pH 7.4, 37°C) [Streptococcus pneumoniae]; 0.07 mM for butyl palmitoylsulfamate (pH 7.4, 37°C) [Streptococcus pneumoniae]; 0.08 mM for (heptylcarbamoyl)methylphosphonic acid (pH 7.4, 37°C) [Bacillus anthracis]; 0.082 mM for 1-oxohexadecylphosphoramidic acid (pH 7.4, 37°C) [Streptococcus pneumoniae]; 0.085 mM for ethyl palmitoylsulfamate (pH 7.4, 37°C) [Streptococcus pneumoniae]; 0.09 mM for 2-oxoheptadecylphosphonic acid (pH 7.4, 37°C) [Bacillus anthracis]; 0.14 mM for (Z)-1,1-difluoro-2-oxononadec-10-enylphosphonic acid (pH 7.4, 37°C) [Bacillus anthracis]; 0.15 mM for (N-dodecyl-N-methylcarbamoyl)methylphosphonic acid (pH 7.4, 37°C) [Streptococcus pneumoniae]; 0.2 mM for 2-oxo-12-phenoxydodecylphosphonic acid (pH 7.4, 37°C) [Bacillus anthracis]; 0.99 mM for ethyl palmitoylsulfamate (pH 7.4, 37°C) [Bacillus anthracis]
Function: metabolism (the enzyme executes an essential step in membrane phospholipid biosynthesis in Gram-positive bacteria) [Streptococcus pneumoniae, Bacillus anthracis]
Cloning: overexpression in Escherichia coli [Streptococcus pneumoniae, Bacillus anthracis]
Names used: BaPlsY1 [Bacillus anthracis]; SpPlsY [Streptococcus pneumoniae]

Hara, Y.; Seki, M.; Matsuoka, S.; Hara, H.; Yamashita, A.; Matsumoto, K. Involvement of PlsX and the acyl-phosphate dependent sn-glycerol-3-phosphate acyltransferase PlsY in the initial stage of glycerolipid synthesis in Bacillus subtilis (2008), Genes Genet. Syst., 83, 433-442 .
Organisms: Bacillus subtilis, Bacillus subtilis 168
Protein: plsY (Q45064) [Bacillus subtilis, Bacillus subtilis 168]
Function: malfunction (growth arrests after repression of a plsY homologue are overcome by expression of Escherichia coli plsB, which encodes an acyl-acylcarrier protein a(acyl-ACP)-dependent GPAT) [Bacillus subtilis]; metabolism (the enzyme is involved in the initial stage of glycerolipid synthesis) [Bacillus subtilis]
Names used: acyl-phosphate dependent G3P acyltransferase [Bacillus subtilis]; PlsY [Bacillus subtilis]

Lu, Y.; Zhang, F.; Grimes, K.; Lee, R.; Rock, C. Topology and active site of PlsY The bacterial acylphosphate glycerol-3-phosphate acyltransferase (2007), J. Biol. Chem., 282, 11339-11346 .
Organisms: Streptococcus pneumoniae, Streptococcus pneumoniae ATCC BAA-255
Protein: plsY (P0A4Q0) [Streptococcus pneumoniae, Streptococcus pneumoniae ATCC BAA-255]
Substrates and products: hexadecanoyl phosphate + sn-glycerol 3-phosphate -> 1-hexadecanoyl-sn-glycerol 3-phosphate + phosphate [Streptococcus pneumoniae, Streptococcus pneumoniae ATCC BAA-255]
Metals and ions: PlsY-The activity of PlsY does not require divalent or monovalent cations [Streptococcus pneumoniae]
Inhibitors (-): 1-hexadecanoyl-sn-glycerol 3-phosphate (product inhibitor) [Streptococcus pneumoniae]; hexadecanoyl-CoA (noncompetitive inhibitor) [Streptococcus pneumoniae]; addition of 1 mM EDTA to the reaction does not affect its activity [Streptococcus pneumoniae]
IC50: 0.012 mM for hexadecanoyl-CoA (pH 7.4, 37°C) [Streptococcus pneumoniae]; 0.02 mM for 1-hexadecanoyl-sn-glycerol 3-phosphate (pH 7.4, 37°C) [Streptococcus pneumoniae]
KM: 0.03 mM for hexadecanoyl phosphate (Km-value is determined using purified membranes from Escherichia coli expressing Streptococcus pneumoniae, pH 7.4, 37°C) [Streptococcus pneumoniae]; 0.1 mM for sn-glycerol 3-phosphate (Km-value is determined using purified membranes from Escherichia coli expressing Streptococcus pneumoniae, pH 7.4, 37°C) [Streptococcus pneumoniae]
Localisation: membrane (integral membrane protein. PlsY has five membrane-spanning segments with the amino terminus and two short loops located on the external face of the membrane. Each of the three larger cytoplasmic domains contains a highly conserved sequence motif. Site-directed mutagenesis reveals that each conserved domain was critical for PlsY catalysis) [Streptococcus pneumoniae]
Variants: A105C (mutant enzyme shows 89.6% of the activity compared to wild-type enzyme) [Streptococcus pneumoniae]; G102A (mutant enzyme shows 9.5% of the activity compared to wild-type enzyme) [Streptococcus pneumoniae]; G103A (mutant enzyme shows 1.2% of the activity compared to wild-type enzyme) [Streptococcus pneumoniae]; H185A (mutant enzyme shows 0.6% of the activity compared to wild-type enzyme) [Streptococcus pneumoniae]; K101A (mutant enzyme shows 96.7% of the activity compared to wild-type enzyme) [Streptococcus pneumoniae]; K104A (mutant enzyme shows less than 0.05% of the activity compared to wild-type enzyme) [Streptococcus pneumoniae]; K104S (mutant enzyme shows less than 0.05% of the activity compared to wild-type enzyme) [Streptococcus pneumoniae]; K186A (mutant enzyme shows 53.1% of the activity compared to wild-type enzyme) [Streptococcus pneumoniae]; N188A (mutant enzyme shows less than 0.05% of the activity compared to wild-type enzyme) [Streptococcus pneumoniae]; N38A (mutant enzyme shows 58.8% of the activity compared to wild-type enzyme) [Streptococcus pneumoniae]; N43A (mutant enzyme shows 5.1% of the activity compared to wild-type enzyme) [Streptococcus pneumoniae]; R46A (mutant enzyme shows less than 0.05% of the activity compared to wild-type enzyme) [Streptococcus pneumoniae]; R46S (mutant enzyme shows less than 0.05% of the activity compared to wild-type enzyme) [Streptococcus pneumoniae]; S36A (mutant enzyme shows less than 0.05% of the activity compared to wild-type enzyme) [Streptococcus pneumoniae]; S36C (mutant enzyme shows less than 0.05% of the activity compared to wild-type enzyme) [Streptococcus pneumoniae]; T39C (mutant enzyme shows 56.0% of the activity compared to wild-type enzyme) [Streptococcus pneumoniae]; T42A (mutant enzyme shows 122.7% of the activity compared to wild-type enzyme) [Streptococcus pneumoniae]
pH optimum: 7.4 [Streptococcus pneumoniae]
pH range: 6.5-9.5 (the enzyme is active between pH 6.5 and pH 9.5) [Streptococcus pneumoniae]
Cloning: expression in Escherichia coli [Streptococcus pneumoniae]
Names used: PlsY [Streptococcus pneumoniae]

Lu, Y.; Zhang, Y.; Grimes, K.; Qi, J.; Lee, R.; Rock, C. Acyl-phosphates initiate membrane phospholipid synthesis in Gram-positive pathogens (2006), Mol. Cell., 23, 765-772 .
Organisms: Streptococcus pneumoniae, Streptococcus pneumoniae ATCC BAA-255
Protein: plsY (P0A4Q0) [Streptococcus pneumoniae, Streptococcus pneumoniae ATCC BAA-255]
Substrates and products: palmitoyl phosphate + sn-glycerol 3-phosphate -> 1-palmitoyl-sn-glycerol 3-phosphate + phosphate [Streptococcus pneumoniae, Streptococcus pneumoniae ATCC BAA-255]
Localisation: membrane (transmembrane protein with five membrane-spanning helices) [Streptococcus pneumoniae]
pH optimum: 7.4 (assay at) [Streptococcus pneumoniae]
Temperature optimum: 37 °C (assay at) [Streptococcus pneumoniae]
Cloning: expression in Escherichia coli [Streptococcus pneumoniae]
Purification: recombinant His-tagged SpPlsY [Streptococcus pneumoniae]
Application: pharmacology (the PlsX/Y pathway defines the most widely distributed pathway for the initiation of phospholipid formation in bacteria and represents a target for the development of antibacterial therapeutics) [Streptococcus pneumoniae]
Names used: SpPlsY protein [Streptococcus pneumoniae]